Curated chemical-gene interactions, Comparative Toxicogenomics Database
Organism: Mus musculus

Interactions in context:
- [gossypol acetic acid results in increased abundance of the compound] promotes the reaction [ponatinib results in increased expression of BAX mRNA] (PMID 34699866)
- [gossypol acetic acid results in increased abundance of the compound] promotes the reaction [ponatinib results in decreased expression of BCL2 mRNA] (PMID 34699866)
- [gossypol acetic acid results in increased abundance of the compound] which results in decreased expression of BCL2 mRNA (PMID 34699866)
- ponatinib promotes the reaction [[gossypol acetic acid results in increased abundance of the compound] which results in decreased expression of BCL2 mRNA] (PMID 34699866)
- [gossypol acetic acid results in increased abundance of the compound] promotes the reaction [ponatinib results in increased expression of CASP9 protein] (PMID 34699866)
- [gossypol acetic acid results in increased abundance of the compound] which results in increased expression of CASP9 protein (PMID 34699866)
- ponatinib promotes the reaction [[gossypol acetic acid results in increased abundance of the compound] which results in increased expression of CASP9 protein] (PMID 34699866)
- [gossypol acetic acid results in increased abundance of the compound] promotes the reaction [ponatinib results in increased activity of CAT protein] (PMID 34699866)
- [gossypol acetic acid results in increased abundance of the compound] which results in increased activity of CAT protein (PMID 34699866)
- ponatinib promotes the reaction [[gossypol acetic acid results in increased abundance of the compound] which results in increased activity of CAT protein] (PMID 34699866)
- [gossypol acetic acid results in increased abundance of the compound] promotes the reaction [ponatinib results in decreased expression of FGFR4 mRNA] (PMID 34699866)
- [gossypol acetic acid results in increased abundance of the compound] which results in decreased expression of FGFR4 mRNA (PMID 34699866)
- ponatinib promotes the reaction [[gossypol acetic acid results in increased abundance of the compound] which results in decreased expression of FGFR4 mRNA] (PMID 34699866)
- [gossypol acetic acid results in increased abundance of the compound] promotes the reaction [ponatinib results in increased expression of TRP53 protein] (PMID 34699866)
- [gossypol acetic acid results in increased abundance of the compound] which results in increased expression of TRP53 protein (PMID 34699866)
- ponatinib promotes the reaction [[gossypol acetic acid results in increased abundance of the compound] which results in increased expression of TRP53 protein] (PMID 34699866)
- [gossypol acetic acid results in increased abundance of the compound] promotes the reaction [ponatinib results in decreased expression of VEGFA protein] (PMID 34699866)
- [gossypol acetic acid results in increased abundance of the compound] which results in decreased expression of VEGFA protein (PMID 34699866)
- ponatinib promotes the reaction [[gossypol acetic acid results in increased abundance of the compound] which results in decreased expression of VEGFA protein] (PMID 34699866)

Effects on cell and tissue processes:
- the compound results in increased apoptotic process, in Oocytes (PMID 34509492)
- the compound affects ATP metabolic process, in Oocytes (PMID 34509492)
- [the compound affects ATP metabolic process] which results in decreased abundance of Adenosine Triphosphate, in Oocytes (PMID 34509492)
- [the compound affects meiotic cell cycle process involved in oocyte maturation] which results in decreased chromosome organization involved in meiotic cell cycle, in Oocytes (PMID 34509492)
- the compound results in decreased chromosome organization involved in meiotic cell cycle, in Oocytes (PMID 34509492)
- [gossypol acetic acid results in increased abundance of the compound] promotes the reaction [[ponatinib affects detection of oxidative stress] which results in decreased abundance of Malondialdehyde] (PMID 34699866)
- [gossypol acetic acid results in increased abundance of the compound] promotes the reaction [[ponatinib affects detection of oxidative stress] which results in increased abundance of Glutathione] (PMID 34699866)
- [gossypol acetic acid results in increased abundance of the compound] which affects detection of oxidative stress (PMID 34699866)
- ponatinib promotes the reaction [[gossypol acetic acid results in increased abundance of the compound] which affects detection of oxidative stress] (PMID 34699866)
- the compound affects meiotic cell cycle process involved in oocyte maturation, in Oocytes (PMID 34509492)
- [the compound affects meiotic cell cycle process involved in oocyte maturation] which results in decreased meiotic spindle organization, in Oocytes (PMID 34509492)
- [the compound affects meiotic cell cycle process involved in oocyte maturation] which results in decreased polar body extrusion after meiotic divisions, in Oocytes (PMID 34509492)
- the compound results in decreased meiotic spindle organization, in Oocytes (PMID 34509492)
- the compound results in decreased mitochondrion organization, in Oocytes, Mitochondria (PMID 34509492)
- [gossypol acetic acid results in increased abundance of the compound] promotes the reaction [ponatinib results in decreased mitotic cell cycle process] (PMID 34699866)
- [gossypol acetic acid results in increased abundance of the compound] which results in decreased mitotic cell cycle process (PMID 34699866)
- ponatinib promotes the reaction [[gossypol acetic acid results in increased abundance of the compound] which results in decreased mitotic cell cycle process] (PMID 34699866)
- [gossypol acetic acid results in increased abundance of the compound] promotes the reaction [ponatinib results in increased necrotic cell death] (PMID 34699866)
- [gossypol acetic acid results in increased abundance of the compound] which results in increased necrotic cell death (PMID 34699866)
- ponatinib promotes the reaction [[gossypol acetic acid results in increased abundance of the compound] which results in increased necrotic cell death] (PMID 34699866)
- the compound results in decreased polar body extrusion after meiotic divisions, in Oocytes (PMID 34509492)
- the compound affects reactive oxygen species metabolic process, in Oocytes (PMID 34509492)
- [the compound affects reactive oxygen species metabolic process] which results in increased abundance of Reactive Oxygen Species, in Oocytes (PMID 34509492)
- the compound affects regulation of mitochondrial membrane potential, in Oocytes, Mitochondria (PMID 34509492)
- [gossypol acetic acid results in increased abundance of the compound] promotes the reaction [ponatinib results in increased superoxide dismutase activity] (PMID 34699866)
- [gossypol acetic acid results in increased abundance of the compound] which results in increased superoxide dismutase activity (PMID 34699866)
- ponatinib promotes the reaction [[gossypol acetic acid results in increased abundance of the compound] which results in increased superoxide dismutase activity] (PMID 34699866)

Compound: Gossypol (MeSH D006072)
